One subsystem of iCstr1054FB23 (BioModels MODEL2304270001), a genome-scale metabolic model of Corynebacterium striatum: 4 reactions and 7 genes.

- ATP + D-Glucose → ADP + D-Glucose 6-phosphate + H+ in the default. Hexokinase (D-glucose:ATP) (EC 2.7.1.1, 2.7.1.2), encoded by I6I11_03390 or I6I11_04775.
- D-Glucose 6-phosphate ⇌ 1D-myo-Inositol 3-phosphate in the default. 1D-myo-inositol-3-phosphate lyase (isomerizing) (EC 5.5.1.4), no gene assigned.
- H2O + 1D-myo-Inositol 3-phosphate → Myo-Inositol + Phosphate in the default. 1D-myo-Inositol 3-phosphate phosphohydrolase (EC 3.1.3.25), encoded by I6I11_13500 or I6I11_03385 or I6I11_04445.
- D-Glucose 1-phosphate ⇌ D-Glucose 6-phosphate in the default. Phosphoglucomutase (EC 5.4.2.2, 5.4.2.5, 5.4.2.8), encoded by I6I11_02435 or I6I11_06480.

Genes: I6I11_03390, I6I11_04775, I6I11_13500, I6I11_03385, I6I11_04445, I6I11_02435, I6I11_06480

Subsystem: Streptomycin biosynthesis